Neocarzinostatin chromophore
KEGG compound C12049

[Properties]
- Formula: C35H33NO12
- Exact mass: 659.2003
- Mol weight: 659.63

[Pathways]
- Biosynthesis of enediyne antibiotics (map01059)
- Metabolic pathways (map01100)
- Biosynthesis of secondary metabolites (map01110)

[Classification]
- Secondary metabolites in pathway maps [br08011.html] > Biosynthetic pathways and modules of secondary metabolites

[Cross-references]
- CAS: 81604-85-5
- PubChem: 14204
- ChEBI: 29655
- PDB-CCD: CHR[PDBj]
- J-GLOBAL: J1.527.685A
